YNCJ0015W (SGD:S000006759)
Organism: Saccharomyces cerevisiae S288C
Type: Gene Ontology causal activity model

Annotated activities:
- YNCJ0015W acts in translational elongation [curator inference: PMID 9023104]
- YNCJ0015W has triplet codon-amino acid adaptor activity [match to sequence model: PMID 9023104]
Other statements:
- YNCJ0015W (located in cytosol) [curator inference: PMID 9023104]